MNXR174020: 5,10-methylenetetrahydrofolate:tRNA (uracil54-C5)-methyltransferase

Reaction: (6R)-5,10-methylene-5,6,7,8-tetrahydrofolate (MNXM1102150) + FADH2 (MNXM1105762) + a uridine54 in tRNA (MNXM9193) = (6S)-5,6,7,8-tetrahydrofolate (MNXM1103936) + FAD (MNXM1364149) + tRNA-with-ribothymidine-54 (MNXM722280)
Not balanced or not checked.
Compounds:
- (6R)-5,10-methylene-5,6,7,8-tetrahydrofolate (MNXM1102150; chebi:15636), C20H21N7O6, charge -2, SMILES NC1=NC2=C(C(=O)N1)N1CN(C3=CC=C(C(=O)N[C@@H](CCC(=O)[O-])C(=O)[O-])C=C3)C[C@H]1CN2
- FADH2 (MNXM1105762; chebi:58307), C27H33N9O15P2, charge -2, SMILES CC1=CC2=C(C=C1C)N(C[C@H](O)[C@H](O)[C@H](O)COP(=O)([O-])OP(=O)([O-])OC[C@H]1O[C@@H](N3C=NC4=C3N=CN=C4N)[C@H](O)[C@@H]1O)C1=C(N2)C(=O)NC(=O)N1
- a uridine54 in tRNA (MNXM9193; metacycM:tRNA-with-uridine-54), C9H10N2O12P2*2, charge -2, SMILES [*]OP(=O)([O-])OC[C@H]1O[C@@H](N2C=CC(=O)NC2=O)[C@H](O)[C@@H]1OP(=O)([O-])O[*]
- (6S)-5,6,7,8-tetrahydrofolate (MNXM1103936; chebi:57453), C19H21N7O6, charge -2, SMILES NC1=NC2=C(N[C@@H](CNC3=CC=C(C(=O)N[C@@H](CCC(=O)[O-])C(=O)[O-])C=C3)CN2)C(=O)N1
- FAD (MNXM1364149; chebi:57692), C27H33N9O15P2, charge 0, SMILES CC1=CC2=C(C=C1C)N(C[C@H](O)[C@H](O)[C@H](O)COP(=O)(O)OP(=O)(O)OC[C@H]1O[C@@H](N3C=NC4=C3N=CN=C4N)[C@H](O)[C@@H]1O)C1=NC(=O)NC(=O)C1=N2
- tRNA-with-ribothymidine-54 (MNXM722280; seedM:cpd28594)
EC numbers: 2.1.1.74 (methylenetetrahydrofolate--tRNA-(uracil(54)-C(5))-methyltransferase [NAD(P)H-oxidizing])

The same reaction in each source database:
- ModelSEED rxn17435 (5,10-methylenetetrahydrofolate:tRNA (uracil54-C5)-methyltransferase; 2.1.1.74-RXN.c; 5,10-methylenetetrahydrofolate:tRNA (uracil-5-)-methyl-transferase; 5,10-methylenetetrahydrofolate:tRNA-UpsiC (uracil-5-)-methyl-transferase; TrmFO; folate-dependent ribothymidyl synthase; folate/FAD-dependent tRNA T54 methyltransferase; methylenetetrahydrofolate-tRNA-(uracil54-C5)-methyltransferase (FADH2-oxidizing); methylenetetrahydrofolate-transfer ribonucleate uracil 5-methyltransferase): 5-10-Methylenetetrahydrofolate + FADH2 + tRNA-with-uridine-54 = FAD + Tetrahydrofolate + tRNA-with-ribothymidine-54
